References for The Treponema Porin (T-Por) Family (TC 1.B.45)

Hazlett, K.R., D.L. Cox, M. Decaffmeyer, M.P. Bennett, D.C. Desrosiers, C.J. La Vake, M.E. La Vake, K.W. Bourell, E.J. Robinson, R. Brasseur, and J.D. Radolf. (2005). TP0453, a concealed outer membrane protein of Treponema pallidum, enhances membrane permeability. J. Bacteriol. 187: 6499-6508.
Luthra, A., G. Zhu, D.C. Desrosiers, C.H. Eggers, V. Mulay, A. Anand, F.A. McArthur, F.B. Romano, M.J. Caimano, A.P. Heuck, M.G. Malkowski, and J.D. Radolf. (2011). The transition from closed to open conformation of Treponema pallidum outer membrane-associated lipoprotein TP0453 involves membrane sensing and integration by two amphipathic helices. J. Biol. Chem. 286: 41656-41668.